PAFAH1B2 (Homo sapiens): relations recorded in Comparative Toxicogenomics Database
Gene-to-gene relations here were derived automatically, often by joining two papers through a shared chemical. They need not mean that one gene acts on the other.

PAFAH1B2 has its expression controlled by FGF2 [PMID 37664457].
PAFAH1B2 has its state changed by OGA.
PAFAH1B2 is affected by 2,3,7,8-tetrachlorodibenzodioxine [PMID 22574217]; 4,4'-sulfonyldiphenol [PMID 34186270]; Aflatoxin B2 alpha [PMID 30157460]; Bisphenol B [PMID 34186270]; FR900359 [PMID 37730182]; T-2 toxin [PMID 34581912]; acrolein [PMID 32699268]; aflatoxin B1 [PMID 30157460]; alpha-pinene [PMID 32699268]; bisphenol A [PMID 34186270, 37567409]; copper(II) sulfate [PMID 19549813]; coumarin [PMID 35688186]; doxorubicin [PMID 29803840]; enzyme inhibitor [PMID 23301498]; formaldehyde [PMID 27905399]; ivermectin [PMID 32959892]; ozone [PMID 32699268]; perfluorooctanoic acid [PMID 26879310]; volatile organic compound [PMID 32699268].